Technetium (99mTc) N-pyridoxyl-5-methyltryptophan
KEGG drug D08758
Also called: Hepatimage (TN)

Efficacy:
Diagnostic aid, Radioactive agent

Classification:
Therapeutic category of drugs in Japan > 4  Agents affecting cellular function > 43  Radioactive drugs > 430  Radioactive drugs > 4300  Radioactive drugs

Comment:
Therapeutic category: 4300
Product: D08758<JP>

Cross-references:
PubChem: 96025441
